Signal transduction mechanism of exosomes in diabetic complications (Review)
Signal transduction mechanism of exosomes in diabetic complications (Review). Xueting Li, et al. Exp Ther Med. 2022 Feb;23(2):155. PMC8753976, F4

Exosomes are involved in the disease progression of DPN. miR-21-5p carried by DRG neurons-Exo increases TNF-α, IL-6 and other inflammatory factors, inducing inflammatory reactions. miR-146a carried by BM-MSCs-Exo also increases TNF-α, mediating the inflammatory reaction. The increases in miR-28, -31a and -130a in Schwann cells-Exo target DNMT-3A, NUMB, SNAP-25 and GAP-43, which causes axon ischemia, hypoxia and abnormal metabolism and inhibits axon growth. BM-MSCs-Exo carry let-7a, miR-17, miR-23 and other molecules that target the TLR4/NF-κB signaling pathway, which leads to a decrease in neurotrophic factors. Under high glucose conditions, part of the reason for the damage to the nervous system is the disturbance of nervous system homeostasis caused by oxidative stress and increased apoptosis. AS-Exos activate ROS and target the Ras/AMPK signaling pathway, causing mitochondrial dysfunction and apoptosis. DPN, diabetic peripheral neuropathy; BM-MSCs-Exo, exosomes derived from bone marrow mesenchymal stem cells; ROS, reactive oxygen species; miR, microRNA; DRG, dorsal root ganglia; DNMT-3A, DNA methyltransferase 3A; SNAP-25, synaptosome protein 25; GRP-43, growth-associated protein 43; AS, astrocytes; AMPK, adenosine monophosphate-activated protein kinase.

Text mining of the figure suggests these Homo sapiens genes: TLR4, NUMB, DNMT3A
